PILRA: pathway-derived functional interactions
Reactome functional interaction network. Organism: Homo sapiens.

- PILRA is functionally linked, without direction, to [same complex, shared input] CD99, CLEC4G, COLEC12, NPDC1, PIANP.